Pathway figure: Yeast use memory of past exposure to pheromone to decide to reenter the cell cycle
Paper: Spatial and temporal signal processing and decision making by MAPK pathways. Oguzhan Atay, et al. J Cell Biol. 2017 Feb;216(2):317-330. PMC5294789, F3
Text mining of the figure suggests these Homo sapiens genes: CDK6, CDK7, CDK5, CDK20, CDKL4, CDKL3, CDK10, FAR1, CDK14, CDKL5, CDK11B, CDK9, CDK19, CDK17, CDK8, CDK3, CDK16, CDK13, CDK11A, CDKL2, CDK4, CDK12, CDK15, CDK18, CDK1, CDKL1, CDK2

Caption: Yeast use memory of past exposure to pheromone to decide to reenter the cell cycle. (A) Yeast temporarily exposed to a high pheromone concentration (top) will remain arrested at a lower concentration than yeast only exposed to the lower concentration (bottom). Cells base the decision to reenter the cell cycle on Far1 levels, which reflect an integration of MAPK pathway activity. (B) Yeast are able to transmit memory of past pheromone exposure across generations despite the mutual inhibition of cell cycle kinases and Far1. This is because Cdc24 anchors some Far1 in the cytoplasm, which is not targeted for degradation by the predominantly nuclear cell cycle kinases. Release of the anchored Far1 in subsequent cell cycles promotes cell cycle arrest in daughter cells. Yeast may have pseudohyphae morphology during arrest under the conditions shown here. Far1 concentration is illustrated in proportion to the darkness of the blue color.
